Desal_0038 regulon
Desulfovibrio salexigens DSM 2638, RegPrecise 3

Biological process: Carbohydrate metabolism
Regulator family: GntR/Others
Regulator locus tag: Desal_0038
Regulog: Desal_0038 - Desulfovibrionales
Regulator type: Transcription factor
Size: 2 genes in 1 operons
Method: comparative genomics reconstruction; positions are relative to the first gene's start codon

Regulated operons:
Operon Desal_0038-ttuD
  Site: ATACTGGTAGGACCAGTAG at -88 (score 6.3)
  Desal_0038: Transcriptional regulator, GntR family
  ttuD (Desal_0037): D-glycerate 2-kinase (EC 2.7.1.-)
